Pathway figure: mTOR: A Potential New Target in Nonalcoholic Fatty Liver Disease
Paper: mTOR: A Potential New Target in Nonalcoholic Fatty Liver Disease. Jiayao Feng, et al. Int J Mol Sci. 2022 Aug;23(16):9196. PMC9409235, F4
Text mining of the figure suggests these Homo sapiens genes: MTOR, GLI1, NDUFA13

Caption: Crosstalk between mTOR and novel pathways: A source of potential new targets for the treatment of NAFLD-associated HCC. (a). Notch and mTOR synergistically promoted gastric cancer cell proliferation, while Notch or mTORC1 combined inhibition inhibited tumor cell growth. Hepatic Notch signaling increases insulin sensitivity by acting on IRS1 and decreases mTORC1-mediated SREBP-1c activity and hepatic triglycerides. However, the role of Notch and mTOR crosstalk in NAFLD remains unclear. The combination of (b). mTOR pathway inhibitors and Hedgehog pathway inhibitors inhibited esophageal cancer cells by up to 90%. The Hedgehog signaling pathway directly regulates Hilnc (Hedgehog signaling induced long non-coding Rnas) that participates in mTOR regulated liver lipid metabolism. Gli1 is identified as the substrate of S6K1, providing a Gli1 activation mechanism between mTOR and Hedgehog signaling pathways that is not dependent on Smoothened, a G-coupled receptor-like signal sensor. Therefore, it is speculated that crosstalk between the mTOR and Hedgehog signaling pathways can regulate NAFLD and even HCC through lipid metabolism. (c). YAP has a positive control effect on both mTORC1 and mTORC2, and the YAP protein can inhibit the initiation of autophagy and affect the progress of HCC by activating the mTORC1 signaling pathway, suggesting that the mTOR signaling pathway and Hippo pathway are crosstalk regulating HCC.
